Pathway: gluconeogenesis
Organism: Leptospira biflexa serovar Patoc (strain Patoc 1 / ATCC 23582 / Paris)

Class: Carbohydrate biosynthesis

Member: Fructose-1,6-bisphosphatase class 1, gene fbp (LEPBI_I1562), UniProt B0SQL1, EC 3.1.3.11
  beta-D-fructose 1,6-bisphosphate + H2O = beta-D-fructose 6-phosphate + phosphate [RHEA:11064]
  Cofactors: Mg(2+)
  Location: Cytoplasm
  Evidence for the pathway: by sequence model
Member: Phosphoenolpyruvate carboxykinase (ATP), gene pckA (LEPBI_I2989), UniProt B0SPF0, EC 4.1.1.49
  oxaloacetate + ATP = phosphoenolpyruvate + ADP + CO2 [RHEA:18617]
  Cofactors: Mn(2+)
  Location: Cytoplasm
  Function: Involved in the gluconeogenesis. Catalyzes the conversion of oxaloacetate (OAA) to phosphoenolpyruvate (PEP) through direct phosphoryl transfer between the nucleoside triphosphate and OAA.
  Evidence for the pathway: by sequence model
Member: Glucose-6-phosphate isomerase, gene pgi (LEPBI_I0074), UniProt B0SJQ8, EC 5.3.1.9
  alpha-D-glucose 6-phosphate = beta-D-fructose 6-phosphate [RHEA:11816]
  Location: Cytoplasm
  Evidence for the pathway: by sequence model
Member: Triosephosphate isomerase, gene tpiA (LEPBI_I2082), UniProt B0SSU4, EC 5.3.1.1
  D-glyceraldehyde 3-phosphate = dihydroxyacetone phosphate [RHEA:18585]
  Location: Cytoplasm
  Function: Involved in the gluconeogenesis. Catalyzes stereospecifically the conversion of dihydroxyacetone phosphate (DHAP) to D-glyceraldehyde-3-phosphate (G3P).
  Evidence for the pathway: by sequence model
